Relations of Homo sapiens TASP1 in Comparative Toxicogenomics Database, through Pathway Commons
This database curates links between chemicals and genes. Its gene-to-gene pairs are inferred by rule, often only because both genes are linked to the same chemical, so the cited papers may not show a direct effect.

TASP1 has its expression controlled by NOG [PMID 27188386].
TASP1 has its state changed by AQP7 [PMID 11972053, 32406909]; AQP9 [PMID 11972053, 19341753, 32406909]; AS3MT [PMID 28537708, 32406909]; CTSL [PMID 23968587, 32406909]; GSTO1 [PMID 16930657, 32406909]; PNP [PMID 12928150, 19248796, 32406909]; SLCO1B1 [PMID 16479312, 32406909].
TASP1 is affected by (-)-epigallocatechin 3-gallate [PMID 22079256]; aflatoxin B1 [PMID 30157460]; arsenite(3-) [PMID 32406909]; benzo[a]pyrene [PMID 19770486, 20106945, 21632981, 27901495]; dicrotophos [PMID 28302478]; dorsomorphin [PMID 27188386]; hydrogen peroxide [PMID 18951874]; nickel sulfate [PMID 22714537]; ozone [PMID 35430440]; potassium chromate [PMID 22079256]; sodium arsenite [PMID 22714537]; sunitinib [PMID 31533062]; torcetrapib [PMID 23228038]; valproic acid [PMID 23179753, 26272509, 27188386, 29154799].
TASP1 is in a complex with G3BP1.